HIFs are involved in crucial aspects of tumor progression and metastasis in sarcomas
Hypoxia-Inducible Factors: Mediators of Cancer Progression; Prognostic and Therapeutic Targets in Soft Tissue Sarcomas. Navid Sadri, et al. Cancers (Basel). 2013 Jun;5(2):320-333. PMC3730324, F1

HIFs are involved in crucial aspects of tumor progression and metastasis in sarcomas. In the presence of oxygen, prolyl-hydroxylases (PDH) hydroxylate proline residues on HIFα subunit. Hydoxylated HIFα interacts with von Hippel-Lindau (VHL) protein, which is part of the E3 ubiquitin ligase complex that mediates the ubiquitination (Ub) of HIFα and targets it for proteasomal degradation. Under hypoxia, the α subunit is not hydroxylated. The stabilized α subunit moves into the nucleus, dimerizes with β subunit, and binds to hypoxia response elements (HRE) on target genes. HIFα is additionally up-regulated in a hypoxia-independent mechanism by several oncogenic pathways, including the PI3K-AKT-mTOR pathway. A representative HIF-regulated gene is shown to illustrate the importance of HIF target genes in many aspects of cancer biology in sarcomas. HIF-target genes are involved in: metabolic reprogramming, which include glucose transporter 1 (GLUT-1); induction of angiogenesis mediated by vascular endothelial growth factor (VEGF); promoting cell survival by encoding insulin-like growth factor 2 (IGF2); enhance stem-cell self-renewal ability through expression of delta-like 1 (DLK-1); promote metastasis through regulation of extracellular matrix genes, such as collagen, type V, α1 (COL5A1); and chemotherapy resistance through expression of ATP-binding cassette transporter B1 (ABCB1) that efflux chemotherapy drugs from cancer cells. In addition, HIFs indirectly regulate gene and protein expression by transactivation of chromatin-modifying genes and microRNAs. As an example, HIF1α up-regulates EWS-FL1 onco-protein expression and modulates its transcriptional signature towards metastasis-related genes.

Possible Homo sapiens genes, matched automatically to the figure's text: VHL, IGF2, DLK1, ABCB1
